# ABC_SUPERFAMILY_MRP_SUBFAMILY

Organism: Arabidopsis thaliana
Source: PlantGSEA

ABC Superfamily ,MRP subfamily

Genes (15):
- ABCC1 (multidrug resistance-associated protein 1)
- ABCC10 (multidrug resistance-associated protein 14)
- ABCC11 (multidrug resistance-associated protein 12)
- ABCC12 (multidrug resistance-associated protein 13)
- ABCC13 (multidrug resistance-associated protein 11)
- ABCC14 (multidrug resistance-associated protein 10)
- ABCC15 (multidrug resistance-associated protein 15)
- ABCC2 (multidrug resistance-associated protein 2)
- ABCC3 (multidrug resistance-associated protein 3)
- ABCC4 (multidrug resistance-associated protein 4)
- ABCC5 (multidrug resistance-associated protein 5)
- ABCC6 (multidrug resistance-associated protein 8)
- ABCC7 (multidrug resistance-associated protein 7)
- ABCC8 (multidrug resistance-associated protein 6)
- ABCC9 (multidrug resistance-associated protein 9)

Collection: other
